OptFlux repository model iBP722: ROS Detoxification
Organism: an organism that the file does not name
2 reactions and 3 genes.
The model file names no subsystems; reactions are grouped by the subsystem or pathway that their identifiers have in BiGG, VMH, KEGG or MetaCyc, so a group may be only a fragment of its pathway.

reaction | equation | compartment | EC | gene rule | PMID
superoxide:superoxide oxidoreductase | 2 O2.- + 2 H+ => Oxygen + Hydrogen peroxide | cytosol | 1.15.1.1 | Asuc_0668 or Asuc_0800 | -
hydrogen-peroxide:hydrogen-peroxide oxidoreductase | 2 Hydrogen peroxide => Oxygen + 2 H2O | cytosol | 1.11.1.6 | Asuc_0654 | -